Category: SMEK
Organism: Homo sapiens
Source: UniProt family, family

Members (3):
1. PPP4R3A, PPP4R3B, PPP4R3C